Peptide Oxidation leads to KE5 : Decrease, AKT/eNOS activity
Key event relationship 992, AOP-Wiki
Upstream event: Peptide Oxidation
Downstream event: KE5 : Decrease, AKT/eNOS activity

Taxa (evidence): Homo sapiens (high), Bos taurus (high), Mus musculus (low), Rattus norvegicus (low)
Life stages: All life stages (high)
Sex: Unspecific (high)

Part of:
- Peptide Oxidation Leading to Hypertension (AOP 149)

Description:
Exposure to known inducers of oxidative stress causes the phosphorylation of AKT and eNOS, leading to a decrease in their activities.

Biological plausibility:
Multiple experimental studies reported modulations in Akt and eNOS phosphorylation/activity following oxidative stress, thus providing strong biological plausibility for this key event relationship.
In HUVECs, peroxynitrite significantly inhibited AKT phosphorylation at Ser473 and AKT activity (Song et al., 2007, 2008; Zou et al., 2002). However, Zou et al. (2002) found that peroxynitrite increased eNOS phosphorylation at Ser1199, but decreased NO availability, suggesting eNOS phosphorylation may not depend on AKT. Treatment of BAECs with SIN-1, a source of peroxynitrite, inhibited eNOS activity by 30% and AKT/eNOS phosphorylation (Das et al., 2014).
High glucose concentrations can also inhibit AKT phosphorylation (Song et al., 2008). HUVECs treated with methylglyoxal and high concentrations of glucose exhibited reduced bradykinin-stimulated eNOS activity via Ser1177 phosphorylation (Dhar et al., 2010), while hyperglycemia inhibited eNOS activity in BAECs (Du et al., 2001). In EA.hy926 endothelial cells, methylglyoxal treatment results in reduced eNOS phosphorylation at Ser1177 (Su et al., 2013). High-fat diet-induced obesity in mice caused an increase in ROS and a reduction in AKT and eNOS phosphorylation compared to non-obese mice (Du et al., 2013).
Treatment with cigarette smoke extract (CSE) also inhibited Akt and eNOS in VEGF-stimulated HUVECs (Michaud et al., 2006). Myocardial ischemia decreased phosphorylated AKT and eNOS in spontaneously hypertension (SHR) rats compared to sham animals (Zhang et al., 2014).

Empirical evidence:
Include consideration of temporal concordance here
Treatment with 30 μM methylglyoxal (MG) and 25 mM glucose (HG) for 24 hours caused an increase in ROS (measured by DCF fluorescence in arbitrary units; control: 0.77, MG: 1.2, HG: 1) and a decrease in eNOS activity (control: 100%, MG: 55%, HG: 66%) in HUVECs (Dhar et al., 2010). SIN-1 treatment for two hours increased ROS (100% to 290%) and decreased eNOS activity (100% to 70%) (Das et al., 2014). An increase in ROS and decrease in eNOS activity was observed following treatment with 100 μmol/L H2O2 (Chen et al., 2010). Another study showed that 5 μM H2O2 treatment initially increased eNOS Ser1179 phosphorylation and activity, but after the peak increase at 30 minutes, eNOS Ser1179 phosphorylation dramatically decreased (Hu et al., 2008). A similar trend was observed for AKT phosphorylation. Treatment with 100 μM/L H2O2 for 30 minutes inhibited eNOS expression (Chen et al., 2010), assuming that eNOS expression translates to eNOS activity. Treatment with H2O2 (400 µM, 30 min) increased eNOS phosphorylation at the inhibitory site Thr495, suggesting eNOS activity decreased (Guterbaum, 2013).

Uncertainties and inconsistencies:
There are many studies examining the effect of H2O2 on AKT/eNOS phosphorylation, but there are conflicting results. Exposure to H2O2 for 30 minutes resulted in an increase in AKT/eNOS phosphorylation, but its concentration was much higher at 200 μM (Barbosa et al., 2013) compared to 5 μM in Hu et al. (2008). Another study found that treatment with 50 μM H2O2 increased eNOS phosphorylation at Ser1177 (Kumar et al., 2010). Results from studies with H2O2 as a source of ROS may not be universally applicable to this key event relationship.

Quantitative understanding:
Is it known how much change in the first event is needed to impact the second? Are there known modulators of the response-response relationships? Are there models or extrapolation approaches that help describe those relationships?
Dhar et al. (2010) showed that an increase in ROS of >30% due to high glucose and methylglyoxal treatment was able to decrease eNOS activity, while Das et al. (2014) showed a three-fold increase in ROS led to a 30% reduction in eNOS activity. SIN-1, high glucose, methylglyoxal and H2O2 were demonstrated to modulate both key events at the same time.

Taxonomic applicability:
The relationship between oxidative stress and decreased AKT/eNOS activity is supported by studies performed in humans, cows, mice and rats.

References:
Barbosa, V.A., Luciano, T.F., Marques, S.O., Vitto, M.F., Souza, D.R., Silva, L.A., Santos, J.P.A., Moreira, J.C., Dal-Pizzol, F., Lira, F.S., et al. (2013). Acute exercise induce endothelial nitric oxide synthase phosphorylation via Akt and AMP-activated protein kinase in aorta of rats: Role of reactive oxygen species. Int. J. Cardiol. 167, 2983–2988.
Chen, X., Xu, J., Feng, Z., Fan, M., Han, J., and Yang, Z. (2010). Simvastatin combined with nifedipine enhances endothelial cell protection by inhibiting ROS generation and activating Akt phosphorylation. Acta Pharmacol. Sin. 31, 813–820.
Dhar, A., Dhar, I., Desai, K.M., and Wu, L. (2010). Methylglyoxal scavengers attenuate endothelial dysfunction induced by methylglyoxal and high concentrations of glucose. Br. J. Pharmacol. 161, 1843–1856.
Das, A., Gopalakrishnan, B., Druhan, L.J., Wang, T.-Y., De Pascali, F., Rockenbauer, A., Racoma, I., Varadharaj, S., Zweier, J.L., Cardounel, A.J., et al. (2014). Reversal of SIN-1-induced eNOS dysfunction by the spin trap, DMPO, in bovine aortic endothelial cells via eNOS phosphorylation. Br. J. Pharmacol. 171, 2321–2334.
Du, J., Fan, L.M., Mai, A., and Li, J.-M. (2013a). Crucial roles of Nox2-derived oxidative stress in deteriorating the function of insulin receptors and endothelium in dietary obesity of middle-aged mice. Br. J. Pharmacol. 170, 1064–1077.
Du, X.L., Edelstein, D., Dimmeler, S., Ju, Q., Sui, C., and Brownlee, M. (2001). Hyperglycemia inhibits endothelial nitric oxide synthase activity by posttranslational modification at the Akt site. J. Clin. Invest. 108, 1341–1348.
Guterbaum, T.J., Braunstein, T.H., Fossum, A., Holstein-Rathlou, N.-H., Torp-Pedersen, C.T., and Domínguez, H. (2013). Endothelial nitric oxide synthase phosphorylation at Threonine 495 and mitochondrial reactive oxygen species formation in response to a high H₂O₂ concentration. J. Vasc. Res. 50, 410–420.
Hu, Z., Chen, J., Wei, Q., and Xia, Y. (2008). Bidirectional actions of hydrogen peroxide on endothelial nitric-oxide synthase phosphorylation and function: co-commitment and interplay of Akt and AMPK. J. Biol. Chem. 283, 25256–25263.
Kumar, S., Sud, N., Fonseca, F.V., Hou, Y., and Black, S.M. (2010). Shear stress stimulates nitric oxide signaling in pulmonary arterial endothelial cells via a reduction in catalase activity: role of protein kinase C delta. Am. J. Physiol. Lung Cell. Mol. Physiol. 298, L105–L116.
Michaud, S.E., Dussault, S., Groleau, J., Haddad, P., and Rivard, A. (2006). Cigarette smoke exposure impairs VEGF-induced endothelial cell migration: role of NO and reactive oxygen species. J. Mol. Cell. Cardiol. 41, 275–284.
Song, P., Wu, Y., Xu, J., Xie, Z., Dong, Y., Zhang, M., and Zou, M.-H. (2007). Reactive nitrogen species induced by hyperglycemia suppresses Akt signaling and triggers apoptosis by upregulating phosphatase PTEN (phosphatase and tensin homologue deleted on chromosome 10) in an LKB1-dependent manner. Circulation 116, 1585–1595.
Song, P., Xie, Z., Wu, Y., Xu, J., Dong, Y., and Zou, M.-H. (2008). Protein kinase Czeta-dependent LKB1 serine 428 phosphorylation increases LKB1 nucleus export and apoptosis in endothelial cells. J. Biol. Chem. 283, 12446–12455.
Su, Y., Qadri, S.M., Wu, L., and Liu, L. (2013). Methylglyoxal modulates endothelial nitric oxide synthase-associated functions in EA.hy926 endothelial cells. Cardiovasc. Diabetol. 12, 134.
Zhang, W., Han, Y., Meng, G., Bai, W., Xie, L., Lu, H., Shao, Y., Wei, L., Pan, S., Zhou, S., et al. (2014). Direct renin inhibition with aliskiren protects against myocardial ischemia/reperfusion injury by activating nitric oxide synthase signaling in spontaneously hypertensive rats. J. Am. Heart Assoc. 3, e000606.
Zou, M.-H., Hou, X.-Y., Shi, C.-M., Nagata, D., Walsh, K., and Cohen, R.A. (2002). Modulation by peroxynitrite of Akt- and AMP-activated kinase-dependent Ser1179 phosphorylation of endothelial nitric oxide synthase. J. Biol. Chem. 277, 32552–32557.